# Cytochrome P450 1A1 (gene CYP1A1, UniProt P04798, HMDBP01555, locus 15q24.1); also called CYPIA1, Cytochrome P450 form 6, Cytochrome P450-C, Cytochrome P450-P1

Organism: Homo sapiens
EC: 1.14.14.1, 4.2.1.152
Location: Peripheral membrane protein; Peripheral membrane protein; Endoplasmic reticulum membrane; Microsome membrane
General function: Involved in monooxygenase activity
Specific function: Cytochromes P450 are a group of heme-thiolate monooxygenases. In liver microsomes, this enzyme is involved in an NADPH-dependent electron transport pathway. It oxidizes a variety of structurally unrelated compounds, including steroids, fatty acids, and xenobiotics.
Domains: p450 (PF00067)

## Reactions
RH+reduced flavoprotein + Oxygen = ROH+oxidized flavoprotein + Water (experimental data)

## Associated metabolites
Heme; NADPH; Menadione (PMID 19934256); Estrone; Ketoconazole; Melatonin (PMID 19919601, 15616152, 19934256); 4-Oxoretinal; 4-OH-Retinal; Vitamin D3 (PMID 19934256); Fluvoxamine (PMID 8968657, 19934256); Nicotine (PMID 19934256); Bortezomib (PMID 19934256); Caffeine (PMID 19934256); 7-Hydroxyticlopidine (PMID 19934256); Theophylline (PMID 19934256); Nitroprusside (PMID 19934256); 5-Hydroxyomeprazole (PMID 19934256); Chlorzoxazone (PMID 20164110, 15231049); Progesterone (PMID 19934256); Hydroxylansoprazole (PMID 19934256); Prazosin (PMID 19934256); Quinine (PMID 19934256); Tetrahydrocannabinol (PMID 19934256); Flutamide (PMID 19934256); Haloperidol (PMID 19934256); Albendazole (PMID 19934256); Oxaliplatin (PMID 19934256); Erlotinib (PMID 19733976, 16166415, 17575239); Toremifene (PMID 19934256); Methoxsalen (PMID 19934256); Cinnarizine (PMID 19515014, 19934256); 4'-Hydroxydiclofenac (PMID 19934256); Sulindac (PMID 19934256); Chloroquine (PMID 19934256); Amodiaquine (PMID 19934256); Testosterone (PMID 19934256); Dexmedetomidine (PMID 15627480); Clofibrate (PMID 19934256); Mebendazole (PMID 19934256); N-Desmethyltamoxifen (PMID 19515014, 12124303, 19934256); S-6-Hydroxywarfarin (PMID 19515014); Fluorescein (PMID 19934256); Daunorubicin (PMID 19934256); Thiabendazole (PMID 19934256); Pentamidine (PMID 12920490); Riluzole (PMID 19934256); Estradiol (PMID 19934256); Dicyclomine (PMID 19934256); 4-Hydroxypropofol (PMID 7772432, 19934256); Dacarbazine (PMID 19934256); Clomifene (PMID 19934256); Granisetron (PMID 16248838, 19934256); Ethanol (PMID 19934256); Quinidine (PMID 19934256); Clobetasol (PMID 19934256); cis,trans-5'-Hydroxythalidomide (PMID 19515014); Norfloxacin (PMID 19934256); Isoproterenol (PMID 19934256); Primaquine (PMID 19934256); Ouabain (PMID 19934256); 6-Hydroxyfluvastatin (PMID 19515014, 19934256); Nifedipine (PMID 19934256); 8-Hydroxycarvedilol (PMID 19515014); Itraconazole (PMID 19934256); Arsenic trioxide (PMID 19934256); Dexamethasone (PMID 19934256); Dasatinib (PMID 19733976, 18556438); Bezafibrate (PMID 19934256); Clenbuterol (PMID 19934256); Flunarizine (PMID 19515014, 19934256); Oxygen; Water; Epoxyeicosatrienoic acid

## Pathways
Chemical carcinogenesis - DNA adducts (map05204); Estrone Metabolism (SMP30880); Metabolism of xenobiotics by cytochrome P450 (map00980); Retinol metabolism (map00830); Steroid hormone biosynthesis (map00140); Tryptophan metabolism (map00380); Tryptophan metabolism (map00380)

## Gene Ontology
Biological process: flavonoid metabolic process; response to lipopolysaccharide; 9-cis-retinoic acid biosynthetic process; response to vitamin A; response to herbicide; response to arsenic-containing substance; response to iron(III) ion; response to hyperoxia; vitamin D metabolic process; camera-type eye development; coumarin metabolic process; dibenzo-p-dioxin catabolic process; digestive tract development; embryo development ending in birth or egg hatching; hepatocyte differentiation; hydrogen peroxide biosynthetic process; insecticide metabolic process; maternal process involved in parturition; porphyrin-containing compound metabolic process; positive regulation of S phase of mitotic cell cycle; response to food; response to nematode; response to virus; xenobiotic metabolic process; drug metabolic process; response to drug; amine metabolic process; response to antibiotic; response to organic cyclic compound; cellular lipid metabolic process; response to hypoxia; cell proliferation; response to wounding
Cellular component: endoplasmic reticulum membrane; mitochondrion
Function: catalytic activity; transition metal ion binding; oxidoreductase activity; electron carrier activity; iron ion binding; monooxygenase activity; heme binding; binding; oxidoreductase activity, acting on paired donors, with incorporation or reduction of molecular oxygen, reduced flavin or flavoprotein as one donor, and incorporation of one atom of oxygen; metal ion binding; cation binding; ion binding
Molecular function: electron carrier activity; oxygen binding; iron ion binding; vitamin D 24-hydroxylase activity; oxidoreductase activity, acting on diphenols and related substances as donors; flavonoid 3'-monooxygenase activity; demethylase activity; aromatase activity; steroid hydroxylase activity; heme binding
Process: oxidation reduction; metabolic process

## References
PMID 15489334, PMID 17081983, PMID 16959974, PMID 15469410, PMID 2989797, PMID 3838385, PMID 3019683, PMID 11207026, PMID 9500998, PMID 3000715, PMID 1722803, PMID 8895751, PMID 10739168, PMID 11295847, PMID 15618738, PMID 15643613